Peptidoglycan recycling in Synechococcus sp. (strain CC9311)

Class: Cell wall biogenesis

Member: Anhydro-N-acetylmuramic acid kinase, gene anmK (sync_2516), UniProt Q0I762, EC 2.7.1.170
  1,6-anhydro-N-acetyl-beta-muramate + ATP + H2O = N-acetyl-D-muramate 6-phosphate + ADP + H(+) [RHEA:24952]
  Evidence for the pathway: by sequence model
